Pathway figure: Genes altered in NHE1 transgenic hearts were enriched in KEGG hypertrophic cardiomyopathy (HCM) pathway
Paper: Exploring miRNA-mRNA regulatory network in cardiac pathology in Na+/H+ exchanger isoform 1 transgenic mice. Jin Xue, et al. Physiol Genomics. 2018 Oct 1;50(10):846-861. PMC6230871, Fig. 3
Candidate Homo sapiens genes, from OCR of the figure and alias matching: GNAT2, DMD, SGCB, SGCD, PRKAG2, GNAT1, TGFB2, IGF1, IL6, MYL2, GNAI3, GNAI2, GNAZ, GNAT3, GNAI1, PRKAA2, PRKAB1, PRKAB2, PRKAG1, QDPR, WAS, TNF, GNAO1, PRKAA1, TLX2, SLCO1A2, PRKAG3, SGCG, SGCA, TGFB1, TGFB3, RYR1

Caption: Genes altered in NHE1 transgenic hearts were enriched in KEGG hypertrophic cardiomyopathy (HCM) pathway. Stars, differentially expressed genes in NHE1 transgenic mouse hearts. Red, upregulation; blue, downregulation.
